MNXR133343: reaction in the MetaNetX namespace

Reaction: D-alanine (MNXM1105731) + D-serine (MNXM694) = D-Seryl-D-alanine (MNXM167582) + H2O (WATER)
Not balanced or not checked.
Compounds:
- D-alanine (MNXM1105731; chebi:57416), C3H7NO2, charge 0, SMILES C[C@@H]([NH3+])C(=O)[O-]
- D-serine (MNXM694; chebi:35247), C3H7NO3, charge 0, SMILES [NH3+][C@H](CO)C(=O)[O-]
- D-Seryl-D-alanine (MNXM167582; sabiorkM:21379)
- H2O (WATER; mnx:WATER), H2O, charge 0, SMILES [H]O[H]
EC numbers: 3.4.13

The same reaction in each source database:
- SABIO-RK 7274: H2O + D-Seryl-D-alanine = D-Alanine + D-Serine
